EC 2.1.1.375: NNS virus cap methyltransferase (BRENDA)
Reaction: 2 S-adenosyl-L-methionine + G(5')pppAACA-[mRNA] = 2 S-adenosyl-L-homocysteine + m7G(5')pppAmACA-[mRNA]
Class: Transferases > Transferring one-carbon groups > Methyltransferases
Synonyms: RNA-directed RNA polymerase L, VSV L

Protein:
- L (P03523); vesicular stomatitis Indiana virus, vesicular stomatitis Indiana virus San Juan [Rahmeh 2009, Ma 2014]

Natural substrates and products:
- 2 S-adenosyl-L-methionine + G(5')pppAACA-[mRNA] -> 2 S-adenosyl-L-homocysteine + m7G(5')pppAmACA-[mRNA]; vesicular stomatitis Indiana virus, vesicular stomatitis Indiana virus San Juan [Rahmeh 2009]
- S-adenosyl-L-methionine + G(5')pppAACA-[mRNA] -> S-adenosyl-L-homocysteine + G(5')pppAmACA-[mRNA]; vesicular stomatitis Indiana virus, vesicular stomatitis Indiana virus San Juan [Rahmeh 2009]
- S-adenosyl-L-methionine + G(5')pppAmACA-[mRNA] -> S-adenosyl-L-homocysteine + m7G(5')pppAmACA-[mRNA]; vesicular stomatitis Indiana virus, vesicular stomatitis Indiana virus San Juan [Rahmeh 2009]

Function:
- physiological function (enzyme functions for both 2'-O and G-N-7 methylations during RNA cap formation. VSV L typically modifies the 2'-O position of the cap prior to the G-N-7 position and G-N-7 methylation is diminished by pre-2'-O methylation of the substrate RNA. Amino acid substitutions in the C terminus of L that prevent all cap methylation in recombinant vesicular stomatitis virus partially retain the ability to G-N-7 methylate a pre-2'-O-methylated RNA, uncoupling the effect of substitutions in the C terminus of the L protein on the two methylations. The 2'-O and G-N-7 methylase activities act specifically on RNA substrates that contain the conserved elements of a vesicular stomatitis virus mRNA start at the 5' terminus); vesicular stomatitis Indiana virus [Rahmeh 2009]

Variants:
- D1762A (defective in both G-N-7 and 2'-O methylation, and highly attenuated in mice. Mutant virus elicits a high level of neutralizing antibody and provides full protection against challenge with the virulent VSV); vesicular stomatitis Indiana virus [Ma 2014]
- D1762A (mutation inhibits both 2'-O and G-N-7 methylations); vesicular stomatitis Indiana virus [Rahmeh 2009]
- E1833Q (defective in both G-N-7 and 2'-O methylation, and highly attenuated in mice. Mutant virus elicits a high level of neutralizing antibody and provides full protection against challenge with the virulent VSV); vesicular stomatitis Indiana virus [Ma 2014]
- E1833Q (mutation inhibits both 2'-O and G-N-7 methylations); vesicular stomatitis Indiana virus [Rahmeh 2009]
- G1670A (mice inoculated with G1670A, which is defective only in G-N-7 methylation, are attenuated in vivo yet retain a low level of virulence); vesicular stomatitis Indiana virus [Ma 2014]
- G1672A (mice inoculated with G1672A, which is defective only in G-N-7 methylation, are attenuated in vivo yet retain a low level of virulence); vesicular stomatitis Indiana virus [Ma 2014]
- G4A (mutant virus is completely defective in both G-N-7 and 2'-O methylation, exhibits low virulence in mice despite productive viral replication is not detected in lung and brain); vesicular stomatitis Indiana virus [Ma 2014]
- K1651A (defective in both G-N-7 and 2'-O methylation, and highly attenuated in mice. Mutant virus elicits a high level of neutralizing antibody and provides full protection against challenge with the virulent VSV); vesicular stomatitis Indiana virus [Ma 2014]
- K1651A (mutation inhibits both 2'-O and G-N-7 methylations); vesicular stomatitis Indiana virus [Rahmeh 2009]
- K1795A (mutation inhibits both 2'-O and G-N-7 methylations); vesicular stomatitis Indiana virus [Rahmeh 2009]

Names used:
- RNA-directed RNA polymerase L; vesicular stomatitis Indiana virus [Rahmeh 2009]
- VSV L; vesicular stomatitis Indiana virus [Rahmeh 2009]

References:
[Rahmeh 2009] Rahmeh, A.; Jianrong, L.; Kranzusch, P.; Whelan, S. Ribose 2'-O methylation of the vesicular stomatitis virus mRNA cap precedes and facilitates subsequent guanine-N-7 methylation by the large polymerase protein (2009), J. Virol., 83, 11043-11050 .
[Ma 2014] Ma, Y.; Wei, Y.; Zhang, X.; Zhang, Y.; Cai, H.; Zhu, Y.; Shilo, K.; Oglesbee, M.; Krakowka, S.; Whelan, S.P.; Li, J. mRNA cap methylation influences pathogenesis of vesicular stomatitis virus in vivo (2014), J. Virol., 88, 2913-2926 .